Organism: Homo sapiens
Source: CollecTRI2
Regulator class: transcription cofactor
Content: signed links from curated resources and from text mining of abstracts (ExTRI2); counts in brackets are statements of an increase or a decrease

Activated targets (182):
- EYA1: ExTRI2 (2 up, 0 down); PMID 34716243
- PHB1: ExTRI2; PMID 12065415
- NR0B2: ExTRI2; PMID 19805516
- NFE2L2: ExTRI2 (7 up, 1 down); PMID 28749008, 32950688, 32105681, 37172425, 30372823
- LGALS3: ExTRI2 (6 up, 0 down); PMID 31850346
- MRTFB: ExTRI2 (2 up, 0 down); PMID 28729363
- ROCK1: ExTRI2 (2 up, 0 down); PMID 12077364
- VEGFA (vascular endothelial growth factor A): ExTRI2; PMID 15347669
- SHH: ExTRI2 (3 up, 0 down); PMID 23449535, 23602386
- AP2B1: ExTRI2 (2 up, 0 down); PMID 27601681
- CIITA: ExTRI2 (11 up, 2 down); PMID 18500344, 14990991, 25862816, 11953317, 35433496, 24478085, 16195385, 22275866 and 2 more
- CRP: ExTRI2; PMID 31356989
- YAP1: ExTRI2; PMID 31988454
- CYP3A4: ExTRI2 (4 up, 0 down); PMID 30293568, 15731117
- MIR222: ExTRI2; PMID 34240140
- AKR1B10: ExTRI2 (2 up, 0 down); PMID 34140644
- TBK1: ExTRI2 (2 up, 0 down); PMID 34660604
- JAG1: ExTRI2; PMID 31101335
- PAX6: ExTRI2 (2 up, 0 down); PMID 16330018, 27067865
- SLC11A1: ExTRI2 (3 up, 0 down); PMID 21300803
- MYOG: ExTRI2 (4 up, 0 down); PMID 17468105, 17194702, 20213728
- NEUROG1: ExTRI2; PMID 19308998
- SPARC (secreted protein acidic and cysteine rich): ExTRI2 (5 up, 0 down); PMID 20687958
- MMP2: ExTRI2 (10 up, 0 down); PMID 15317818, 28385531, 20969766, 25304030, 23533649, 22362300
- GBP1: ExTRI2; PMID 11953317
- ABCC8: ExTRI2; PMID 33575261
- GATA2: ExTRI2; PMID 24616499
- ELOVL3: ExTRI2 (3 up, 0 down); PMID 31154107
- PLXNA2: ExTRI2; PMID 26806701, 23319608
- CD69: ExTRI2; PMID 23757284
- HSF4: ExTRI2; PMID 27246713
- MET: ExTRI2; PMID 12493776
- SNAI2: ExTRI2 (3 up, 0 down); PMID 32683412, 27275536
- CYP1A1 (cytochrome P450 family 1 subfamily A member 1): ExTRI2 (5 up, 0 down); PMID 11805098, 26966070, 34698116, 18842620
- WNT3A: ExTRI2 (3 up, 0 down); PMID 27852072
- HMOX1: ExTRI2 (27 up, 3 down); PMID 16923960, 34953799, 28749008, 32855269, 32950688, 28569786, 23426167, 32105681 and 7 more
- NKX2-5: ExTRI2; PMID 24186978
- MUC1: ExTRI2 (4 up, 0 down); PMID 30824191
- NPM1: ExTRI2; PMID 36769088
- WT1: ExTRI2 (2 up, 0 down); PMID 28737171
- ALDH1A2: ExTRI2; PMID 27166374
- SOCS1 (suppressor of cytokine signaling 1): ExTRI2 (2 up, 0 down); PMID 33476981
- IGF1: ExTRI2; PMID 23349796
- SOX2: ExTRI2 (5 up, 1 down); PMID 19056910, 33723076, 21497086, 36126099, 33822772, 18845624
- IL33: ExTRI2 (3 up, 0 down); PMID 31228616
- TNF (tumor necrosis factor): ExTRI2 (2 up, 0 down); PMID 19556365, 23936185, 31041569
- PODXL: ExTRI2 (4 up, 0 down); PMID 30049497, 35930100
- CYP1B1: ExTRI2; PMID 18842620
- CALM2: ExTRI2 (7 up, 0 down); PMID 24042015, 23963727
- CLDN4: ExTRI2; PMID 28084340, 32893180
- PCNA: ExTRI2; PMID 23499876, 28700662
- DRAM1: ExTRI2; PMID 23251372
- CXCL8: ExTRI2; PMID 30546959
- GRIN2B: ExTRI2; PMID 19081374, 26133793
- NOX4: ExTRI2 (3 up, 0 down); PMID 31750301, 29963902
- AR (androgen receptor): ExTRI2 (2 up, 0 down); PMID 27546619, 21949845, 15923603
- PSMD10: ExTRI2 (2 up, 0 down); PMID 34140644
- DNMT1: ExTRI2; PMID 36162255
- OSMR: ExTRI2; PMID 29142070
- PPARG: ExTRI2 (4 up, 0 down); PMID 15143161, 23449535, 25633415
- BMP10: ExTRI2; PMID 20596014
- EDN1 (endothelin 1): ExTRI2 (3 up, 0 down); PMID 23625963, 34381779, 25712920
- IRF1: ExTRI2 (2 up, 0 down); PMID 29748386, 21683060
- CCL11: ExTRI2 (6 up, 0 down); PMID 35614068
- FASLG: ExTRI2; PMID 24401839
- NOX1: ExTRI2; PMID 29963902
- CASP3: ExTRI2; PMID 28002318
- CD47: ExTRI2 (2 up, 0 down); PMID 29463646
- CCL7: ExTRI2 (4 up, 0 down); PMID 34454163
- TYRP1: ExTRI2; PMID 28431046, 16648630
- CTSK: ExTRI2; PMID 19288495
- NFKBIA: ExTRI2; PMID 12361720
- HLA-DRB4: ExTRI2; PMID 15774904
- DROSHA: ExTRI2; PMID 28716689
- PPP3CA: ExTRI2 (3 up, 0 down); PMID 31111478
- GATA4: ExTRI2; PMID 26388265, 28646505
- HSPA4: ExTRI2 (3 up, 0 down); PMID 10733587, 25312646, 16552721
- CSN2 (casein beta): ExTRI2; PMID 17387179
- CDH5: ExTRI2; PMID 32683412
- NOTCH1: ExTRI2; PMID 31101335
- MYC: ExTRI2 (5 up, 5 down); PMID 26648259, 24285714, 29132471, 28232072, 27490482, 34799403, 26041538, 22407764 and 4 more
- MUC5AC: ExTRI2 (4 up, 0 down); PMID 35900231, 36427449, 33177034
- KLK3 (kallikrein related peptidase 3): ExTRI2; PMID 12775722, 18487222, 30278885
- CDKN2A: ExTRI2, TRRUST (2 up, 0 down); PMID 14604992, 34318888, 23438604
- SMAD7: ExTRI2; PMID 18003620
- MMP7: ExTRI2; PMID 28700662
- SELP: ExTRI2 (3 up, 0 down); PMID 4726835
- MYOD1: ExTRI2; PMID 36836771
- TP63: ExTRI2 (2 up, 0 down); PMID 23449535
- HBB (hemoglobin subunit beta): ExTRI2 (2 up, 0 down); PMID 16287714, 21609963, 10535918, 11756191, 21245044, 16858401
- IL3: ExTRI2 (2 up, 0 down); PMID 20506188, 21831442
- CCND1 (cyclin D1): ExTRI2, TRRUST (6 up, 5 down); PMID 18239461, 22362300, 21102582, 20491765, 30718506, 30718512
- PPP2R1A: ExTRI2; PMID 32903816
- NR2F2 (nuclear receptor subfamily 2 group F member 2): ExTRI2 (4 up, 0 down); PMID 23406903, 28903392
- SOX10: ExTRI2 (2 up, 0 down); PMID 29260792, 23874858, 23392668
- DICER1: ExTRI2; PMID 28716689
- BMP6: ExTRI2; PMID 36078038
- MMP9: ExTRI2 (5 up, 1 down); PMID 18345028, 33732255, 25304030, 15169910
- ZNF185: ExTRI2 (2 up, 0 down); PMID 15731117
- ATM: ExTRI2 (3 up, 0 down); PMID 30317028, 23346553, 35784471
- IFI27: ExTRI2 (3 up, 0 down); PMID 12244326, 23836109
- POU3F1 (POU class 3 homeobox 1): ExTRI2; PMID 22814607, 23874858
- GFAP: ExTRI2; PMID 29142070
- CSF2: ExTRI2 (4 up, 2 down); PMID 20506188, 21831442, 12591900, 32612160, 18344520
- ABCG2: ExTRI2, TRRUST, SIGNOR (4 up, 0 down); PMID 18234970
- SPON2: ExTRI2 (6 up, 0 down); PMID 32974343, 33644080
- IFITM1: ExTRI2 (4 up, 0 down); PMID 12244326, 26897526, 23836109
- MDM2: ExTRI2 (2 up, 0 down); PMID 17938176
- SPP1: ExTRI2; PMID 23349796
- CRYAB: ExTRI2 (3 up, 0 down); PMID 17723105
- TRIM22: ExTRI2 (5 up, 0 down); PMID 21683060
- CHD7: ExTRI2; PMID 26928066, 29920279
- PAX7: ExTRI2; PMID 26036967, 28939766
- KDM3A (lysine demethylase 3A): ExTRI2; PMID 31695026
- SALL4: ExTRI2 (4 up, 0 down); PMID 27797380, 19056910, 32320856
- CIT: ExTRI2; PMID 31988454
- NPNT: ExTRI2 (5 up, 0 down); PMID 33553140
- SCAP: ExTRI2 (2 up, 0 down); PMID 33718362
- CSF1: ExTRI2 (9 up, 0 down); PMID 30317027, 16537901, 30336142
- ABCA1: ExTRI2, GOA (6 up, 0 down); PMID 15774904
- SOX9: ExTRI2 (2 up, 0 down); PMID 30010625
- RPS6KB1: ExTRI2; PMID 28711603
- MBP: ExTRI2 (2 up, 0 down); PMID 23874858, 29664021
- SFTPB (surfactant protein B): ExTRI2; PMID 19906647, 25079229
- CCL2 (C-C motif chemokine ligand 2): ExTRI2 (3 up, 1 down); PMID 19556365, 30976389, 33330454
- MYCN: ExTRI2 (3 up, 0 down); PMID 34746136, 37693371, 34716243
- STAT3: ExTRI2 (2 up, 0 down); PMID 35516344, 26846682, 27145366, 30299211
- AKT1: ExTRI2 (2 up, 1 down); PMID 28711603, 26996667, 29745968, 30149919
- MSI1 (musashi RNA binding protein 1): ExTRI2; PMID 16330018
- CHKA: ExTRI2 (3 up, 0 down); PMID 34422825
- MPZ: ExTRI2 (2 up, 0 down); PMID 23874858
- DGCR8: ExTRI2; PMID 28716689
- FZD1: ExTRI2; PMID 21262838, 33650193
- MYH11: ExTRI2; PMID 23319608
- TP53BP2 (tumor protein p53 binding protein 2): ExTRI2; PMID 31988454
- IFNGR2: ExTRI2; PMID 32358509
- FOXO1: ExTRI2; PMID 30459282
- TBX21: ExTRI2 (2 up, 0 down); PMID 32612160, 25253772
- NQO1: ExTRI2 (4 up, 0 down); PMID 16923960, 28569786, 28749008
- ALB: ExTRI2 (2 up, 0 down); PMID 16452305
- SKIL: ExTRI2; PMID 18003620
- TMPRSS11D: ExTRI2; PMID 30293568
- SCEL: ExTRI2; PMID 28955830
- HBG1: ExTRI2; PMID 19220418, 24223142
- S100A8 (S100 calcium binding protein A8): ExTRI2 (2 up, 0 down); PMID 32733885
- SIX1 (SIX homeobox 1): ExTRI2; PMID 33723076
- PITX2: ExTRI2; PMID 22290435
- CCNB1: ExTRI2 (2 up, 0 down); PMID 31695026
- TWIST1: ExTRI2 (5 up, 0 down); PMID 32478075
- MIR148B: ExTRI2 (2 up, 0 down); PMID 26664144
- EGR2: ExTRI2; PMID 22814607, 23874858
- SMARCAL1: ExTRI2; PMID 26843359
- DNASE2B: ExTRI2 (2 up, 0 down); PMID 21118511, 27246713
- RHOA: ExTRI2; PMID 12077364
- CEBPD: ExTRI2; PMID 17471507
- RNF43: ExTRI2; PMID 25961913
- CYCS: ExTRI2; PMID 28002318
- HES1: ExTRI2; PMID 31101335
- DCT: ExTRI2; PMID 28431046
- FZD6: ExTRI2 (4 up, 0 down); PMID 29535420, 35798879
- TBX3: ExTRI2; PMID 30609396
- LTBP2: ExTRI2 (2 up, 0 down); PMID 31695026
- CD44 (CD44 molecule (IN blood group)): ExTRI2, TRRUST (8 up, 1 down); PMID 14604992, 11108719, 16998464, 33071648, 35590122, 15867346, 28955830, 11850839 and 1 more
- SRF: ExTRI2 (2 up, 0 down); PMID 28729363
- CCND3: ExTRI2; PMID 11522799
- XPC: ExTRI2; PMID 19740755
- ABCB1: ExTRI2 (3 up, 1 down); PMID 28807921, 27503929, 18234970
- JAG2: ExTRI2; PMID 31101335
- IL6: ExTRI2 (5 up, 1 down); PMID 28002318, 33330454, 30546959, 31197256, 31041569, 19687301
- ATR: ExTRI2 (4 up, 0 down); PMID 30317028, 23346553, 35784471, 33044911
- IRAK1: ExTRI2 (3 up, 0 down); PMID 34140644
- SMAD6: ExTRI2; PMID 29352111
- NR3C1: ExTRI2 (4 up, 0 down); PMID 26055322, 25972460, 28847974, 29126175
- MITF: ExTRI2 (4 up, 0 down); PMID 20083088, 33984527
- HSP90AB1: ExTRI2; PMID 20353823, 34731561
- CDKN1A: ExTRI2, TRRUST (13 up, 5 down); PMID 14729964, 20506188, 17938176, 18414052, 34318888, 24993775, 22563078, 14673169 and 6 more
- CAV1: ExTRI2 (2 up, 0 down); PMID 31635808
- CYBB: ExTRI2; PMID 29963902
- SOX1 (SRY-box transcription factor 1): ExTRI2; PMID 16330018
- PAX3: ExTRI2; PMID 30459282
- MECOM: TRRUST; PMID 14555651
- CASP9: ExTRI2; PMID 28002318

Repressed targets (82):
- ACE2 (angiotensin converting enzyme 2): ExTRI2 (3 up, 2 down); PMID 36894709, 27601681, 37608279
- ADAMTS1 (ADAM metallopeptidase with thrombospondin type 1 motif 1): ExTRI2 (0 up, 2 down); PMID 18267097, 18809673
- AREG (amphiregulin): ExTRI2; PMID 36095121
- ARID1B (AT-rich interaction domain 1B): ExTRI2; PMID 26904939, 34205270
- BRCA1 (BRCA1 DNA repair associated): ExTRI2; PMID 12637547
- CAMP (cathelicidin antimicrobial peptide): ExTRI2; PMID 30387140
- CCN2 (cellular communication network factor 2): ExTRI2; PMID 33270355
- CCNA2 (cyclin A2): ExTRI2 (1 up, 3 down); PMID 10884406, 19671680, 10773875
- CD274 (CD274 molecule): ExTRI2; PMID 35278076, 34439305
- CD4 (CD4 molecule): ExTRI2 (0 up, 2 down); PMID 19180471, 14676303
- CDH1 (cadherin 1): ExTRI2, TRRUST (2 up, 9 down); PMID 20418909, 28801844, 35138000, 30177679, 24445599, 15867346, 24953335, 32071290 and 1 more
- CDH2 (cadherin 2): ExTRI2; PMID 33732255
- CDK2 (cyclin dependent kinase 2): ExTRI2; PMID 10773875
- CDKN1B (cyclin dependent kinase inhibitor 1B): ExTRI2; PMID 23602386
- CDKN1C (cyclin dependent kinase inhibitor 1C): ExTRI2; PMID 20596014
- COL1A2 (collagen type I alpha 2 chain): ExTRI2 (1 up, 1 down); PMID 32683412
- CORO1A (coronin 1A): ExTRI2; PMID 20596014
- CXCL10 (C-X-C motif chemokine ligand 10): ExTRI2; PMID 30976389
- CXCL9 (C-X-C motif chemokine ligand 9): ExTRI2; PMID 35278076
- CYP24A1 (cytochrome P450 family 24 subfamily A member 1): ExTRI2 (1 up, 1 down); PMID 25324546
- DCHS1 (dachsous cadherin-related 1): ExTRI2; PMID 34716243
- DHFR (dihydrofolate reductase): ExTRI2; PMID 16735515
- DUT (deoxyuridine triphosphatase): ExTRI2; PMID 37900323
- E2F1 (E2F transcription factor 1): ExTRI2 (0 up, 3 down); PMID 14555651, 19486893, 15075294
- EPB42 (erythrocyte membrane protein band 4.2): ExTRI2 (0 up, 2 down); PMID 16800816
- EPO (erythropoietin): ExTRI2 (3 up, 2 down); PMID 15347669, 20368990
- ERBB3 (erb-b2 receptor tyrosine kinase 3): ExTRI2; PMID 30877105
- ESR1 (estrogen receptor 1): ExTRI2 (1 up, 1 down); PMID 12775722, 15141164, 20215511
- EZH2 (enhancer of zeste 2 polycomb repressive complex 2 subunit): ExTRI2; PMID 28444909
- FN1 (fibronectin 1): ExTRI2; PMID 33270355
- FOS (Fos proto-oncogene, AP-1 transcription factor subunit): ExTRI2, TRRUST, NTNU Curated (1 up, 8 down); PMID 10082538, 19081374, 12372840, 33330454
- FOXQ1 (forkhead box Q1): ExTRI2; PMID 36078038
- GADD45A (growth arrest and DNA damage inducible alpha): ExTRI2 (2 up, 1 down); PMID 18414052, 33230443
- GCLM (glutamate-cysteine ligase modifier subunit): ExTRI2; PMID 32855269
- GLMP (glycosylated lysosomal membrane protein): ExTRI2 (1 up, 3 down); PMID 34158256
- GSTM4 (glutathione S-transferase mu 4): ExTRI2; PMID 32855269
- GTF2H1 (general transcription factor IIH subunit 1): ExTRI2 (1 up, 1 down); PMID 30287812
- HIF1A (hypoxia inducible factor 1 subunit alpha): ExTRI2; PMID 24875884
- HTR1A (5-hydroxytryptamine receptor 1A): ExTRI2 (0 up, 3 down); PMID 27914010
- IL12RB2 (interleukin 12 receptor subunit beta 2): ExTRI2; PMID 17304212
- IL1B (interleukin 1 beta): ExTRI2 (1 up, 2 down); PMID 34986653, 33330454
- KCND3 (potassium voltage-gated channel subfamily D member 3): ExTRI2 (0 up, 2 down); PMID 37880339
- KLF4 (KLF transcription factor 4): ExTRI2; PMID 36078038
- LATS1 (large tumor suppressor kinase 1): ExTRI2; PMID 32845093
- LGALS4 (galectin 4): ExTRI2; PMID 17919657
- MAP3K5 (mitogen-activated protein kinase kinase kinase 5): ExTRI2 (0 up, 2 down); PMID 33723076, 23319608
- MIR27A (microRNA 27a): ExTRI2; PMID 30459282
- MMP3 (matrix metallopeptidase 3): ExTRI2; PMID 28002318
- MYH6 (myosin heavy chain 6): ExTRI2 (0 up, 6 down); PMID 26952936, 35581268, 32987653
- MYH7 (myosin heavy chain 7): ExTRI2; PMID 35581268, 32987653
- NANOG (Nanog homeobox): ExTRI2 (1 up, 8 down); PMID 26416882, 19056910, 24570840, 21497086, 25146928, 18845624, 19785031, 25724006
- NOS3 (nitric oxide synthase 3): ExTRI2 (2 up, 4 down); PMID 19880524, 31635808, 32903816
- OLIG2 (oligodendrocyte transcription factor 2): ExTRI2 (0 up, 3 down); PMID 27067865
- OPRK1 (opioid receptor kappa 1): ExTRI2; PMID 15800190
- PARP1 (poly(ADP-ribose) polymerase 1): ExTRI2; PMID 28842672
- PBX1 (PBX homeobox 1): ExTRI2; PMID 34716243
- POMC (proopiomelanocortin): ExTRI2 (0 up, 2 down); PMID 17043312
- POU5F1 (POU class 5 homeobox 1): ExTRI2 (2 up, 10 down); PMID 20485553, 21497086, 19056910, 24570840
- PTEN (phosphatase and tensin homolog): ExTRI2; PMID 21102582
- PTGS2 (prostaglandin-endoperoxide synthase 2): ExTRI2; PMID 28002318
- PTTG1 (PTTG1 regulator of sister chromatid separation, securin): ExTRI2; PMID 37727504
- RIC8B (RIC8 guanine nucleotide exchange factor B): ExTRI2; PMID 21606199
- RIPK3 (receptor interacting serine/threonine kinase 3): ExTRI2; PMID 34986653
- RUNX2 (RUNX family transcription factor 2): ExTRI2 (0 up, 5 down); PMID 29750276, 6551908
- SCN5A (sodium voltage-gated channel alpha subunit 5): ExTRI2 (1 up, 2 down); PMID 37880339, 28232072
- SMARCA2 (SWI/SNF related BAF chromatin remodeling complex subunit ATPase 2): ExTRI2 (3 up, 4 down); PMID 24520176, 15347669, 27656868, 26097869, 23922304, 24421395, 30662543, 17546055
- SNAI1 (snail family transcriptional repressor 1): ExTRI2; PMID 32071290
- STMN2 (stathmin 2): ExTRI2; PMID 16247481
- SYP (synaptophysin): ExTRI2 (0 up, 3 down); PMID 16247481, 37143312
- SYT1 (synaptotagmin 1): ExTRI2 (0 up, 3 down); PMID 15147271
- TDO2 (tryptophan 2,3-dioxygenase): ExTRI2; PMID 16272140
- TERT (telomerase reverse transcriptase): ExTRI2 (1 up, 1 down); PMID 18042045
- TGFB1 (transforming growth factor beta 1): ExTRI2 (1 up, 1 down); PMID 18003620, 33270355
- TGFB2 (transforming growth factor beta 2): ExTRI2; PMID 36126099
- TGFBR2 (transforming growth factor beta receptor 2): ExTRI2 (2 up, 1 down); PMID 33837205, 36078038
- THBD (thrombomodulin): ExTRI2 (0 up, 2 down); PMID 36162255
- TIMP2 (TIMP metallopeptidase inhibitor 2): ExTRI2 (0 up, 2 down); PMID 23533649, 28002318
- TP53 (tumor protein p53): ExTRI2 (3 up, 4 down); PMID 19448667, 29132471, 27185875, 17938176, 20660729, 28105458, 28002318, 28182012
- TXNIP (thioredoxin interacting protein): ExTRI2 (0 up, 2 down); PMID 30171737
- VEGFC (vascular endothelial growth factor C): ExTRI2 (1 up, 1 down); PMID 27145366, 30299211
- VIM (vimentin): ExTRI2 (1 up, 4 down); PMID 33732255, 28105457, 20418909, 12493776, 27486753
- ZBTB20 (zinc finger and BTB domain containing 20): ExTRI2; PMID 35020876

Targets with no sign in the literature, given a positive sign by the database's default rules (100):
- SMARCA1 (SNF2 related chromatin remodeling ATPase 1): ExTRI2; PMID 18845624
- ARID1A (AT-rich interaction domain 1A): ExTRI2; PMID 34205270, 35151345
- RRAD (RRAD, Ras related glycolysis inhibitor and calcium channel regulator): ExTRI2; PMID 24445599
- POLR2C (RNA polymerase II subunit C): ExTRI2; PMID 34731561
- GLI2 (GLI family zinc finger 2): ExTRI2; PMID 27484899
- GRIN2A (glutamate ionotropic receptor NMDA type subunit 2A): ExTRI2; PMID 26133793
- ICAM1 (intercellular adhesion molecule 1): ExTRI2; PMID 31222221
- CDX2 (caudal type homeobox 2): ExTRI2; PMID 20485553
- OPRM1 (opioid receptor mu 1): ExTRI2; PMID 19602036, 20385708
- RAD54L (RAD54 like): ExTRI2; PMID 18617519
- SLC7A11 (solute carrier family 7 member 11): ExTRI2; PMID 35151345
- MCRS1 (microspherule protein 1): ExTRI2; PMID 22563078
- BCL2A1 (BCL2 related protein A1): ExTRI2; PMID 12665576
- EIF1 (eukaryotic translation initiation factor 1): ExTRI2; PMID 18845624
- ST3GAL5 (ST3 beta-galactoside alpha-2,3-sialyltransferase 5): ExTRI2; PMID 19696073
- SRSF3 (serine and arginine rich splicing factor 3): ExTRI2; PMID 24190014
- TYR (tyrosinase): ExTRI2; PMID 16648630
- CEBPB (CCAAT enhancer binding protein beta): ExTRI2; PMID 31356989
- IL4 (interleukin 4): ExTRI2; PMID 25037220
- LIG1 (DNA ligase 1): ExTRI2; PMID 32033115, 31614656
- SMARCB1 (SWI/SNF related BAF chromatin remodeling complex subunit B1): ExTRI2; PMID 34205270
- IFNG (interferon gamma): ExTRI2; PMID 16717115, 25253772
- CSF1R (colony stimulating factor 1 receptor): ExTRI2; PMID 20506188
- ATF3 (activating transcription factor 3): ExTRI2; PMID 25157878
- SMARCC1 (SWI/SNF related BAF chromatin remodeling complex subunit C1): ExTRI2; PMID 36993720
- AMBRA1 (autophagy and beclin 1 regulator 1): ExTRI2; PMID 31601814
- DPF2 (double PHD fingers 2): ExTRI2; PMID 34205270
- LGALS1 (galectin 1): ExTRI2; PMID 17919657
- CRABP1 (cellular retinoic acid binding protein 1): ExTRI2; PMID 18809673
- MIP (major intrinsic protein of lens fiber): ExTRI2; PMID 20506188
- TFF1 (trefoil factor 1): ExTRI2; PMID 18239461, 17317669, 23675462
- FMOD (fibromodulin): ExTRI2; PMID 20682789
- HLTF (helicase like transcription factor): ExTRI2; PMID 9126292
- PGR (progesterone receptor): ExTRI2; PMID 36853791, 35326450
- CYP7A1 (cytochrome P450 family 7 subfamily A member 1): ExTRI2; PMID 19805516
- IGHD (immunoglobulin heavy constant delta): ExTRI2; PMID 25985234
- LCN2 (lipocalin 2): ExTRI2; PMID 25552549
- ARID2 (AT-rich interaction domain 2): ExTRI2; PMID 34205270
- MEF2D (myocyte enhancer factor 2D): ExTRI2; PMID 27422367
- TBP (TATA-box binding protein): ExTRI2; PMID 22298788
- NODAL (nodal growth differentiation factor): ExTRI2; PMID 18809673
- LDLR (low density lipoprotein receptor): ExTRI2; PMID 24219970
- CDH3 (cadherin 3): ExTRI2; PMID 24445599
- SMARCC2 (SWI/SNF related BAF chromatin remodeling complex subunit C2): ExTRI2; PMID 28939766, 34205270
- NEIL3 (nei like DNA glycosylase 3): ExTRI2; PMID 32033115, 31614656
- WIPI2 (WD repeat domain, phosphoinositide interacting 2): ExTRI2; PMID 31601814
- HNF4A (hepatocyte nuclear factor 4 alpha): ExTRI2; PMID 16980607
- PPARD (peroxisome proliferator activated receptor delta): ExTRI2; PMID 14673171
- MEF2C (myocyte enhancer factor 2C): ExTRI2; PMID 27484899
- MUC2 (mucin 2, oligomeric mucus/gel-forming): ExTRI2; PMID 35900231
- CTNNB1 (catenin beta 1): ExTRI2; PMID 27422367
- PMAIP1 (phorbol-12-myristate-13-acetate-induced protein 1): ExTRI2; PMID 32847975, 37926300
- APOBEC1 (apolipoprotein B mRNA editing enzyme catalytic subunit 1): ExTRI2; PMID 34198163
- TUBB3 (tubulin beta 3 class III): ExTRI2; PMID 25103190
- CXCL14 (C-X-C motif chemokine ligand 14): ExTRI2; PMID 36722664
- IGFBP5 (insulin like growth factor binding protein 5): ExTRI2; PMID 38092723
- SCN2A (sodium voltage-gated channel alpha subunit 2): ExTRI2; PMID 22471309
- OIP5 (Opa interacting protein 5): ExTRI2; PMID 33404283
- FADS2 (fatty acid desaturase 2): ExTRI2; PMID 35219001
- SOX4 (SRY-box transcription factor 4): ExTRI2; PMID 34205270
- EGFR (epidermal growth factor receptor): ExTRI2; PMID 33853662
- GALNS (galactosamine (N-acetyl)-6-sulfatase): ExTRI2; PMID 21079652
- CCND2 (cyclin D2): ExTRI2; PMID 34810221, 26041538
- CDK6 (cyclin dependent kinase 6): ExTRI2; PMID 33462405
- CDC20 (cell division cycle 20): ExTRI2; PMID 34731561
- SFTA3 (surfactant associated 3): ExTRI2; PMID 7876228
- EHF (ETS homologous factor): ExTRI2; PMID 24445599
- POLR2E (RNA polymerase II, I and III subunit E): ExTRI2; PMID 34731561
- PDCD4 (programmed cell death 4): ExTRI2; PMID 21317927
- FOXO3 (forkhead box O3): ExTRI2; PMID 29664021
- CDK4 (cyclin dependent kinase 4): ExTRI2; PMID 32033115, 31614656
- BCL2 (BCL2 apoptosis regulator): ExTRI2; PMID 26996667
- TNS4 (tensin 4): ExTRI2; PMID 33853662
- BMI1 (BMI1 proto-oncogene, polycomb ring finger): ExTRI2; PMID 18809673
- DDIT4 (DNA damage inducible transcript 4): ExTRI2; PMID 34310076
- MIB1 (MIB E3 ubiquitin protein ligase 1): ExTRI2; PMID 29984243
- DBN1 (drebrin 1): ExTRI2; PMID 27422367
- SCN8A (sodium voltage-gated channel alpha subunit 8): ExTRI2; PMID 22471309
- TAT (tyrosine aminotransferase): ExTRI2; PMID 16272140
- ST7 (suppression of tumorigenicity 7): ExTRI2; PMID 15485929
- ATG16L1 (autophagy related 16 like 1): ExTRI2; PMID 31601814
- CXCR4 (C-X-C motif chemokine receptor 4): ExTRI2; PMID 23321680
- UNC13D (unc-13 homolog D): ExTRI2; PMID 24842371
- SMARCE1 (SWI/SNF related BAF chromatin remodeling complex subunit E1): ExTRI2; PMID 34205270
- NTF3 (neurotrophin 3): ExTRI2; PMID 23499876
- GATA3 (GATA binding protein 3): ExTRI2; PMID 21262765
- RBPJ (recombination signal binding protein for immunoglobulin kappa J region): ExTRI2; PMID 34810221
- CYP27B1 (cytochrome P450 family 27 subfamily B member 1): ExTRI2; PMID 19261615
- UBC (ubiquitin C): ExTRI2; PMID 28901494
- HK2 (hexokinase 2): ExTRI2; PMID 37745600
- CAD (carbamoyl-phosphate synthetase 2, aspartate transcarbamylase, and dihydroorotase): TRRUST; PMID 14559996
- HLA-C (major histocompatibility complex, class I, C): ExTRI2; PMID 17726060
- BGLAP (bone gamma-carboxyglutamate protein): ExTRI2; PMID 16772287, 19144648
- SRCAP (Snf2 related CREBBP activator protein): ExTRI2; PMID 28852706
- BTAF1 (B-TFIID TATA-box binding protein associated factor 1): ExTRI2; PMID 16541100
- SOX11 (SRY-box transcription factor 11): ExTRI2; PMID 34205270
- ATG7 (autophagy related 7): ExTRI2; PMID 31601814
- PDGFA (platelet derived growth factor subunit A): ExTRI2; PMID 23499876
- INSC (INSC spindle orientation adaptor protein): ExTRI2; PMID 27255603
- HELLS (helicase, lymphoid specific): ExTRI2; PMID 22461910

Regulator: SMARCA4 (SWI/SNF related BAF chromatin remodeling complex subunit ATPase 4)
